MNXR183065: reaction in the MetaNetX namespace

Reaction: GDP + a neolactoside IV(3)-alpha-NeuNAc,III(3)-alpha-Fuc-nLc4Cer(d18:1(4E)) = GDP-L-fucose + Sialyl-3-paragloboside
Not balanced or not checked.

The same reaction in each source database:
- ModelSEED rxn39599: GDP-L-fucose + Sialyl-3-paragloboside = GDP + IV3NeuAc,III3Fuc-nLc4Cer
